# ZNF579 (zinc finger protein 579)

Organism: Homo sapiens
Source: CollecTRI2
Regulator class: DNA-binding transcription factor
Content: signed links from curated resources and from text mining of abstracts (ExTRI2); counts in brackets are statements of an increase or a decrease

Targets with no sign in the literature, given a positive sign by the database's default rules (1):
- ALOX5 (arachidonate 5-lipoxygenase): ExTRI2; PMID 32096311
